Ortholog: CBF1 interacting corepressor
KEGG ortholog K06066
Symbol: CIR

Pathways:
Notch signaling pathway (map04330)
Epstein-Barr virus infection (map05169)

Genes in model organisms:
Homo sapiens (human): CIRSR
Mus musculus (house mouse): Cirsr
Drosophila melanogaster (fruit fly): CG6843
Caenorhabditis elegans (nematode): cir-1
Rattus norvegicus (rat): Cirsr
Danio rerio (zebrafish): cirsr

References:
Hsieh JJ et al. CIR, a corepressor linking the DNA binding factor CBF1 to the histone deacetylase complex. Proc Natl Acad Sci U S A 96:23-8 (1999) PMID:9874765
